Pathway figure: Gut microbiota metabolites influence tumor development by controlling immunity
Paper: Faecalcrobiota metabolites: emerging insights into cancer radiotherapy outcomes. Yuzhuo Gao, et al. Front Microbiol. 2025;16(NA). PMC12488674, F2
Text mining of the figure suggests these Homo sapiens genes: IFNG, AHR, UBA6

Caption: Gut microbiota metabolites influence tumor development by controlling immunity. (A) Butyrate not only promotes GzmB production through ID2-dependent IL-12 signaling but also directly induces GzmB expression. (B) Inosine acts on A2AR on T lymphocytes to stimulate phosphorylation of cAMP response element binding protein (pCREB) through the inosine-A2AR-cAMP-PKA signaling pathway, up-regulate IL12Rβ2 and IFNγ transcription, and promote Th1 cell differentiation and accumulation in the TME. (C) Indole increases AhR activity in tumor-associated macrophages (TAMs) and inhibits the accumulation of TNFα+IFNγ+CD8+ T cells within the tumor, thereby promoting the growth of PDAC. (D) Inosine not only enhances the sensitivity of tumor cells to T cell-mediated cytotoxicity by inhibiting the ubiquitin-activating enzyme UBA6 but also directly enhances the ability of tumor cells to present tumor antigens
